PtxR regulon
Pseudomonas aeruginosa PAO1, CollecTF

Regulator gene: P72131, HTH-type transcriptional regulator PtxR

Activated targets (8):
Operon PA2260 to PA2263
  - PA2260, hypothetical protein: site CGGCCCGCCG at NC_002516.2:2488879-2488888, Beta-gal reporter assay, DNAse footprinting, EMSA, Isothermal titration calorimetry, PMID 22844393
  - PA2261, 2-ketogluconate kinase
  - PA2262, 2-ketogluconate transporter
  - PA2263, 2-hydroxyacid dehydrogenase
Operon PA2264 to PA2266
  - PA2264, hypothetical protein: site CGGCGCGCCG at NC_002516.2:2493072-2493081, DNAse footprinting, EMSA, Isothermal titration calorimetry, PMID 22844393
  - PA2265, gluconate dehydrogenase
  - PA2266, cytochrome C
- toxA (PA1148), exotoxin A: site GGGCGCCAGC at NC_002516.2:1242888-1242897, Beta-gal reporter assay, DNAse footprinting, EMSA, Isothermal titration calorimetry, PMID 22844393
